GJE1
Organism: Homo sapiens
Protein name: Gap junction epsilon-1 protein

Receptors in cell-cell communication lists:
GJE1 (Gap junction epsilon-1 protein): listed by NeuronChatDB; Gap junction protein